CDC42BPG (CDC42 binding protein kinase gamma (DMPK-like))
Signalling relations curated in SPIKE. Organism: Homo sapiens.

- Interacts with: SFN [PMID 15778465]; RHOQ (Y2H) [PMID 15194684, 17145710]; CDC42 (Y2H) [PMID 17145710]